# H/ACA ribonucleoprotein complex

Organism: Homo sapiens
Source: CORUM
Cell line: HeLa cells
Purification: anti tag coimmunoprecipitation; fluorescence microscopy
Reference: PMID 11074001

Subunits (4):
- NOP10 (NOP10 ribonucleoprotein): H/ACA ribonucleoprotein complex subunit 3
- DKC1 (dyskerin pseudouridine synthase 1): H/ACA ribonucleoprotein complex subunit DKC1
- NHP2 (NHP2 ribonucleoprotein): H/ACA ribonucleoprotein complex subunit 2
- GAR1 (GAR1 ribonucleoprotein): H/ACA ribonucleoprotein complex subunit 1

Synonyms: DKC1-GAR1-NHP2-NOP10 complex
Functions: nucleolus; Cajal body; rRNA pseudouridine synthesis
